Kinase: Dclk1 (doublecortin-like kinase 1)
Organism: Mus musculus
Source: PhosphoSitePlus kinase-substrate dataset
Notation: residue and position, then seven residues on each side, with modifiable residues in lower case

Substrates (3):
- Dclk1 (doublecortin-like kinase 1): S382 DELGRRHsLQRGWRR (in vitro)
- Ikbkb (inhibitor of kappaB kinase beta): S181 DQGsLCTsFVGTLQy in Pkinase (in vivo and in vitro, human kinase); S177 AKELDQGsLCTsFVG in Pkinase (in vivo and in vitro, human kinase)
- Map7d1 (MAP7 domain containing 1): S275 INKRLsksSAtLWNs (in vitro); S315 sFLARsRsAVtLPRN (in vitro); S308 RLMtPTLsFLARsRs (in vitro)
